Transferases; Transferring phosphorus-containing groups; Phosphotransferases with paired acceptors
Rhea reaction RHEA:87883

Enzyme classification: EC 2.7.9.7, Transferases; Transferring phosphorus-containing groups; Phosphotransferases with paired acceptors
Equation: genistein + ATP + H2O = genistein 7-O-phosphate + AMP + phosphate + 2 H(+)
Left side:
- genistein [genistein(1−)]: CHEBI:74224; formula C15H9O5, charge -1; SMILES O=c1c(-c2ccc(O)cc2)coc2cc([O-])cc(O)c12
- ATP [ATP(4−)]: CHEBI:30616; formula C10H12N5O13P3, charge -4; SMILES Nc1ncnc2c1ncn2[C@@H]1O[C@H](COP(=O)([O-])OP(=O)([O-])OP(=O)([O-])[O-])[C@@H](O)[C@H]1O
- H2O [water]: CHEBI:15377; formula H2O, charge 0; SMILES O
Right side:
- genistein 7-O-phosphate [genistein 7-O-phosphate(3−)]: CHEBI:747500; formula C15H8O8P, charge -3
- AMP [adenosine 5'-monophosphate(2−)]: CHEBI:456215; formula C10H12N5O7P, charge -2; SMILES Nc1ncnc2c1ncn2[C@@H]1O[C@H](COP(=O)([O-])[O-])[C@@H](O)[C@H]1O
- phosphate [hydrogenphosphate]: CHEBI:43474; formula HO4P, charge -2; SMILES O=P([O-])([O-])O
- 2 x H(+) [hydron]: CHEBI:15378; formula H, charge 1; SMILES [H+]
Status: approved, chemically balanced.
Cross-references: MetaCyc RXN-23968
Comment: Published in: Hsu, C., Tsai, H.Y., Chen, S.D., Chang, C.F. and Su, N.W. Molecular insights into a promiscuous dikinase catalyzing monophosphorylation of structurally diverse natural polyphenols. ACS Catalysis 15 (2025) 13179–13191. DOI:10.1021/acscatal.5c03147

Literature: PMID:36084586
